A compound

## Properties
- Formula: C19H20N2O
- Exact mass: 292.1576
- Mol weight: 292.37

## Reactions
- this compound <=> Cinchoninone (R08560)
- this compound + NADPH + H+ <=> Cinchonidine + NADP+ (R08563)
- Corynantheal <=> this compound (R08564)

Name of this compound: Cinchonidinone
KEGG compound C16846
Also called: (8alpha)-Cinchonan-9-one

## Cross-references
- PubChem: 96023370
- ChEBI: 80767
- NIKKAJI: J1.777.489A
